Glycine biosynthesis in Corynebacterium sp. (strain P-1)

Class: Amino-acid biosynthesis

Sub-pathway: glycine from L-serine
Step 1 of 1: Serine hydroxymethyltransferase, gene glyA, UniProt P50434, EC 2.1.2.1
  (6R)-5,10-methylene-5,6,7,8-tetrahydrofolate + glycine + H2O = (6S)-5,6,7,8-tetrahydrofolate + L-serine [RHEA:15481]
  Cofactors: pyridoxal 5'-phosphate
  Location: Cytoplasm
  Function: Catalyzes the reversible interconversion of serine and glycine with tetrahydrofolate (THF) serving as the one-carbon carrier. This reaction serves as the major source of one-carbon groups required for the biosynthesis of purines, thymidylate, methionine, and other important biomolecules. Also exhibits THF-independent aldolase activity toward beta-hydroxyamino acids, producing glycine and aldehydes, via a retro-aldol mechanism.
  Evidence for the pathway: by sequence model
